LRRC52: pathway-derived functional interactions
Reactome functional interaction network. Organism: Homo sapiens.

- LRRC52 is functionally linked, without direction, to [same complex] KCNMA1, KCNMB1.